Organism: Homo sapiens
Source: TRRUST v2
Content: regulatory links found by sentence-based text mining and checked by hand

Targets, direction not stated (1):
- SNF8 (SNF8 subunit of ESCRT-II): PMID 19819239

Transcription factor: MCM2 (minichromosome maintenance complex component 2)
